EC 1.3.99.32: glutaryl-CoA dehydrogenase (acceptor) (BRENDA)
Reaction: glutaryl-CoA + acceptor = (E)-glutaconyl-CoA + reduced acceptor
Class: Oxidoreductases > Acting on the CH-CH group of donors > With unknown physiological acceptors
Synonyms: GDH, GDHDes, glutaryl-CoA dehydrogenase (non-decarboxylating), glutaryl-coenzyme A dehydrogenase, nondecarboxylating glutaryl-coenzyme A dehydrogenase, nondecarboxylating, glutaconyl-coenzyme A-forming GDH
KEGG pathways: Benzoate degradation; Microbial metabolism in diverse environments

Protein:
- Acd (C3UVB0); Desulfococcus multivorans [Wischgoll 2010]
- Acd (C3UVB0) (a sulfate reducing organism); Desulfococcus multivorans [Wischgoll 2009]

Reaction and mechanism:
- glutaryl-CoA + acceptor = (E)-glutaconyl-CoA + reduced acceptor (the structure of the GDHDes-glutaconyl-CoA complex is completely compatible with the mechanism of the reductive half-reaction established for acyl-CoA dehydrogenases, which is characterized by the rupture of two kinetically stable C-H bonds. The substrate binds to the re side of the FAD ring, and the C2-C3 bond is sandwiched between the carboxylate group of Glu367 and the pyrimidine ring of FAD, mechanism, overview); Desulfococcus multivorans [Wischgoll 2010]

Natural substrates and products:
- GDHGeo contains highly conserved amino acid residues that are specifically involved in the decarboxylation of the intermediate glutaconyl-CoA; Desulfococcus multivorans [Wischgoll 2009]
- the decarboxylating, EC 1.3.99.7, and nondecarboxylating capabilities are provided by complex structural changes around the glutaconyl carboxylate group, the key factor being a Tyr to Val exchange strictly conserved between the two GDH types, the interaction between the glutaconyl carboxylate and the guanidinium group of a conserved Arg is stronger in GDHDes than in the decarboxylating enzyme, molecular dynamics. The identified structural changes prevent decarboxylation 1. by strengthening the C4-C5 bond of glutaconyl-CoA, 2. by reducing the leaving group potential of CO2, and 3. by increasing the distance between the C4 atom, negatively charged in the dienolate transition state, and the adjacent glutamic acid; Desulfococcus multivorans [Wischgoll 2010]
- glutaryl-CoA + FAD -> glutaconyl-CoA + FADH2; Desulfococcus multivorans [Wischgoll 2010, Wischgoll 2009]

Cofactors:
- FAD (0.65 mol FAD/mol of enzyme, altered ratios of mutant enzymes, except for mutant V88S, overview. With the exception of V88S, all enzyme variants essentially loose the FAD cofactor); Desulfococcus multivorans [Wischgoll 2010]
- FAD (GDHDes contains 0.6-0.7 FAD/monomer); Desulfococcus multivorans [Wischgoll 2009]

Inhibitors (-):
- glutaconyl-CoA (product inhibition); Desulfococcus multivorans [Wischgoll 2009]

KM:
- 0.014 mM for glutaryl-CoA (pH 7.8, 30°C, mutant A80E/V366Y); Desulfococcus multivorans [Wischgoll 2010]
- 0.028 mM for glutaryl-CoA (pH 7.8, 30°C, mutant V366Y); Desulfococcus multivorans [Wischgoll 2010]
- 0.052 mM for glutaryl-CoA (pH 7.8, 30°C); Desulfococcus multivorans [Wischgoll 2009]
- 0.053 mM for glutaryl-CoA (pH 7.8, 30°C, wild-type enzyme); Desulfococcus multivorans [Wischgoll 2010]
- 0.059 mM for glutaryl-CoA (pH 7.8, 30°C, mutant V88S); Desulfococcus multivorans [Wischgoll 2010]

kcat/KM:
- 10 mM-1 s-1 for glutaryl-CoA (pH 7.8, 30°C, mutants V366Y and A80E/V366Y); Desulfococcus multivorans [Wischgoll 2010]
- 120 mM-1 s-1 for glutaryl-CoA (pH 7.8, 30°C, mutant V88S); Desulfococcus multivorans [Wischgoll 2010]
- 1700 mM-1 s-1 for glutaryl-CoA (pH 7.8, 30°C, wild-type enzyme); Desulfococcus multivorans [Wischgoll 2010]

Function:
- metabolism (the organism conserves the free energy of decarboxylation by a Na+-pumping glutaconyl-CoA decarboxylase. Glutaconyl-Co A-forming GDH is a nondecarboxylating enzyme); Desulfococcus multivorans [Wischgoll 2010]

Localisation:
- mitochondrial inner membrane; Desulfococcus multivorans [Wischgoll 2009]

Variants:
- A80E (site-directed mutagenesis, inactive mutant. The mutant enzyme shows a higher tetramer conformation than the wild-type); Desulfococcus multivorans [Wischgoll 2010]
- A80E/S161T/V366Y (site-directed mutagenesis, inactive mutant. The mutant enzyme shows a higher tetramer conformation than the wild-type); Desulfococcus multivorans [Wischgoll 2010]
- A80E/V366Y (site-directed mutagenesis, the mutant shows highly reduced activity compared to the wild-type enzyme. The mutant enzyme shows a higher tetramer conformation than the wild-type); Desulfococcus multivorans [Wischgoll 2010]
- V366Y (site-directed mutagenesis, the mutant shows highly reduced activity compared to the wild-type enzyme. The mutant enzyme shows a higher tetramer conformation than the wild-type); Desulfococcus multivorans [Wischgoll 2010]
- V88S (site-directed mutagenesis, the mutant shows highly reduced activity compared to the wild-type enzyme. The mutant enzyme shows a higher tetramer conformation than the wild-type); Desulfococcus multivorans [Wischgoll 2010]

Subunits:
- structure determination and comparison of human carboxylating GDH, EC 1.3.99.7, to the nondecarboxylating GDH, overview; Desulfococcus multivorans [Wischgoll 2010]
- homotetramer (4 * 43000-44000); Desulfococcus multivorans [Wischgoll 2009]
- tetramer (tetramer to monomer ration is 8.2:1, gel filtration); Desulfococcus multivorans [Wischgoll 2010]

pH optimum:
- 7.8 (assay at); Desulfococcus multivorans [Wischgoll 2010, Wischgoll 2009]

Temperature optimum:
- 30 °C (assay at); Desulfococcus multivorans [Wischgoll 2010, Wischgoll 2009]

Crystal structure:
- purified recombinant His-tagged GDHDes, hanging drop vapor diffusion method, 20 mg/ml protein in 10 mM MES, pH 6.0, 0.5 M KCl, 10% w/v glycerol, 1 mM DTT, 1 mM FAD, and 2 mM glutaryl-CoA are mixed with an equal volume of reservoir solution containing 50% v/v MPD, 0.1 M Tris-HCl, pH 8.5, and 0.2 M NH4H2PO4, at 4°C, X-ray diffraction structure determination and analysis; Desulfococcus multivorans [Wischgoll 2010]

Cloning:
- expression of His-tagged GDHDes in Escherichia coli; Desulfococcus multivorans [Wischgoll 2010]
- screening of a cosmid gene library, DNA and amino acid sequence determination and analysis, expression of His6-tagged GDHDes in Escherichia coli strain BL21(DE3); Desulfococcus multivorans [Wischgoll 2009]

Purification:
- recombinant His-tagged GDHDes from Escherichia coli by nickel affinity chromatography; Desulfococcus multivorans [Wischgoll 2010]
- recombinant His6-tagged GDHDes from Escherichia coli strain BL21(DE3) by nickel affinity chromatography; Desulfococcus multivorans [Wischgoll 2009]

Names used:
- GDH; Desulfococcus multivorans [Wischgoll 2009]
- GDHDes; Desulfococcus multivorans [Wischgoll 2010, Wischgoll 2009]
- glutaryl-coenzyme A dehydrogenase; Desulfococcus multivorans [Wischgoll 2010]
- nondecarboxylating glutaryl-coenzyme A dehydrogenase; Desulfococcus multivorans [Wischgoll 2009]
- nondecarboxylating, glutaconyl-coenzyme A-forming GDH; Desulfococcus multivorans [Wischgoll 2010]

References:
[Wischgoll 2010] Wischgoll, S.; Demmer, U.; Warkentin, E.; Guenther, R.; Boll, M.; Ermler, U. Structural basis for promoting and preventing decarboxylation in glutaryl-coenzyme A dehydrogenases (2010), Biochemistry, 49, 5350-5357.
[Wischgoll 2009] Wischgoll, S.; Taubert, M.; Peters, F.; Jehmlich, N.; von Bergen, M.; Boll, M. Decarboxylating and nondecarboxylating glutaryl-coenzyme A dehydrogenases in the aromatic metabolism of obligately anaerobic bacteria (2009), J. Bacteriol., 191, 4401-4409.